Combination of metformin and sulfonylurea
KEGG drug group DG03033

Class:
  Antidiabetic agent
  DG02044  Hypoglycemic agent

Members:
  D10265  Glipizide and metformin hydrochloride  <US>
  D10266  Glyburide and metformin hydrochloride  <US>
